thiosulfate oxidation IV (multienzyme complex) (MetaCyc pathway)

6 reactions in ModelSEED biochemistry, ordered through shared intermediates.

1. H2S2O3 + 2 Cytochromes-C-Oxidized + SoxZY-Proteins <=> 2 Cytochromes-C-Reduced + SoxZY-Thiocysteine-Sulfate
  SoxXA, rxn22260
2. H2O + SoxZY-Thiocysteine-Sulfate <=> Sulfate + SoxZY-S-Thiocysteine
  SoxB, rxn22262
3. SoxZY-S-Thiocysteine <=> SoxZY-Proteins
  protein-S-thiocysteine:polymeric sulfur sulfurtransferase, rxn22268
4. H2O + SoxY-Thiocysteine-Sulfate <=> Sulfate + H+ + C15812
  SoxB, rxn42821; EC 3.1.6.20
5. C15812 <=> L-Cysteine-Desulfurases
  unnamed reaction, rxn43454
6. H2S2O3 + 2 Cytochromes-C-Oxidized + L-Cysteine-Desulfurases <=> 2 H+ + 2 Cytochromes-C-Reduced + SoxY-Thiocysteine-Sulfate
  SoxXA, rxn45544

Classes: Thiosulfate Oxidation; Sulfur Compound Metabolism; Inorganic Nutrient Metabolism; Degradation/Utilization/Assimilation